Dikicioglu2018 - Genome-scale metabolic model of Saccharomyces cerevisiae including comprehensive iron metabolism network (BioModels MODEL1709260000): Nicotinate and nicotinamide metabolism
Organism: Saccharomyces cerevisiae S288C
12 reactions and 14 genes.
The model assigns no subsystems; reactions are grouped by the KEGG pathway of their KEGG reaction, so a group may be only a fragment of its pathway.

1. NAD kinase
   ATP + NAD -> ADP + H+ + NADP(+)  (cytoplasm)
   Genes: YEF1 [YEL041W] or UTR1 [YJR049C]
   Evidence: PMID 15978040
   KEGG R00104

2. NAD kinase
   ATP + NAD -> ADP + H+ + NADP(+)  (mitochondrion)
   Genes: YEF1 [YEL041W] or UTR1 [YJR049C] or POS5 [YPL188W]
   Evidence: PMID 15978040
   KEGG R00104

3. NAD nucleosidase nuclear
   H2O + NAD -> ADP-ribose + H+ + nicotinamide  (nucleus)
   Genes: SIR2 [YDL042C] or HST4 [YDR191W] or HST1 [YOL068C] or HST3 [YOR025W] or HST2 [YPL015C]
   Evidence: PMID 17482543
   KEGG R00102

4. NAPRtase
   H+ + nicotinate + PRPP -> diphosphate + nicotinic acid D-ribonucleotide  (cytoplasm)
   Genes: NPT1 [YOR209C]
   KEGG R01724

5. nicotinate-nucleotide adenylyltransferase
   ATP + H+ + nicotinic acid D-ribonucleotide -> deamido-NAD(+) + diphosphate  (cytoplasm)
   Genes: NMA2 [YGR010W] or NMA1 [YLR328W]
   Evidence: PMID 15078171
   KEGG R03005

6. NAPRtase
   H+ + nicotinate + PRPP -> diphosphate + nicotinic acid D-ribonucleotide  (mitochondrion)
   Genes: NPT1 [YOR209C]
   KEGG R01724

7. nicotinamide N-methyltransferase
   nicotinamide + S-adenosyl-L-methionine -> 1-methylnicotinamide + S-adenosyl-L-homocysteine  (cytoplasm)
   Genes: NNT1 [YLR285W]
   Evidence: PMID 12736687
   KEGG R01269

8. nicotinamide-nucleotide adenylyltransferase
   ATP + H+ + NMN -> diphosphate + NAD  (nucleus)
   Genes: NMA2 [YGR010W] or NMA1 [YLR328W]
   Evidence: PMID 15078171
   KEGG R00137

9. nicotinate-nucleotide diphosphorylase (carboxylating)
   2 H+ + PRPP + quinolinate -> CO2 + diphosphate + nicotinic acid D-ribonucleotide  (cytoplasm)
   Genes: BNA6 [YFR047C]
   KEGG R03348

10. nicotinate-nucleotide diphosphorylase (carboxylating)
   2 H+ + PRPP + quinolinate -> CO2 + diphosphate + nicotinic acid D-ribonucleotide  (mitochondrion)
   Genes: BNA6 [YFR047C]
   KEGG R03348

11. ribosylnicotinamide kinase
   ATP + nicotinamide ribose -> ADP + H+ + NMN  (cytoplasm)
   Genes: NRK1 [YNL129W]
   Evidence: PMID 15137942
   KEGG R02324

12. nicotinamide-nucleotide adenylyltransferase
   ATP + H+ + NMN -> diphosphate + NAD  (cytoplasm)
   Genes: NMA1 [YLR328W]
   Evidence: PMID 15078171
   KEGG R00137

Genes: YEF1, UTR1, POS5, SIR2, HST4, HST1, HST3, HST2, NPT1, NNT1, NMA1, NMA2, BNA6, NRK1